Pathway figure: Hepatocyte Smoothened Activity Controls Susceptibility to Insulin Resistance and Nonalcoholic Fatty Liver Disease
Paper: Hepatocyte Smoothened Activity Controls Susceptibility to Insulin Resistance and Nonalcoholic Fatty Liver Disease. Tianyi Chen, et al. Cell Mol Gastroenterol Hepatol. 2023;15(4):949-970. PMC9957752, F13
Possible Homo sapiens genes, matched automatically to the figure's text: FOXO1, IRS1, IRS2, HHIP, PTCH1, SMO
Possible Mus musculus genes, matched automatically to the figure's text: Foxo1, Irs1, Irs2, Hhip, Ptch1

Caption: Model for Smo-mediated protection from steatosis and lipotoxicity. In healthy livers (left), subpopulations of hepatocytes that express essential Hedgehog (Hh) pathway signaling components (eg, Ptch and Smo) are exposed to Hh ligands that are released from neighboring cells (eg, hepatic stellate cells) and escape the soluble Hh ligand inhibitors (eg, Hhip) that their neighbors also produce. These “free” Hh ligands interact with Ptch on the surface of hepatocytes and this permits activation of Smo to initiate intracellular signaling cascades, one of which leads to the phosphorylation/activation of AMPK. Activated AMPK, in turn, restricts activation of mTORC1 (a kinase that can inhibit both insulin signaling and autophagy). High AMPK activity or low mTORC1 activity limits accumulation of SREBP1c (a lipogenic transcription factor) and supports autophagy of both lipid droplets and damaged mitochondria. Hence, hepatocytes that can activate Smo are sensitive to insulin inhibition of gluconeogenesis and do not become fatty because they have little de novo lipogenesis, are capable of lipophagy, and are enriched with healthy mitochondria that can oxidize fatty acids. In diseased livers (right), stromal cells downregulate their production of Hhip and stressed cells upregulate their production of Hh ligands. All types of liver cells that retain the ability to activate Smo remain sensitive to insulin (a factor that promotes cell viability and proliferation) and are protected from lipotoxcity, enabling their outgrowth and thereby dynamically reconfiguring the hepatic microenvironment to support eventual repopulation of the liver with healthy hepatocytes. However, this healthy regenerative process is not possible if the hepatocyte compartment is unable to activate Smo because Smo-deficient hepatocytes struggle to activate AMPK and thus, exhibit overactivation of mTORC1 which reduces their sensitivity to insulin while impairing clearance of damaged mitochondria and promoting synthesis of lipid substrates that can be oxidized. In aggregate, these responses enhance hepatocyte vulnerability to oxidative stress and lipotoxicity that results from peroxidation of cellular lipids. Lipotoxicity is a dynamic process that can be catalyzed by iron and prevented or reversed by factors that limit production of H2O2, constrain accumulation of lipid targets, or enhance the activity of enzymes that detoxify lipid peroxides. Thus, Smo-deficient cells that experience lipotoxic stress can undergo adaptations that permit their recovery or at least, delay their ultimate demise. The latter response leads to accumulation of Smo-deficient hepatocytes and these metabolically stressed hepatocytes that are no longer able to regenerate amplify their production of Hedgehog ligands and other paracrine wound-healing signals. This promotes fibrogenic repair, which attempts to nurture the outgrowth of hepatocyte replacements. However, repair is destined to be futile or maladaptive unless the hepatocyte population is able to activate Smo and prevent further lipotoxicity. LSEC, liver sinusoidal endothelial cell.
